Pathway figure: Interplay between DNA tumor viruses and the host DNA damage response
Paper: Interplay between DNA tumor viruses and the host DNA damage response. Karyn McFadden, et al. Curr Top Microbiol Immunol. 2013;371:229-257. PMC6707713, F4
Possible Homo sapiens genes, matched automatically to the figure's text: ATM, BRCA1, RNF168, H2AX

Caption: a) HPV infection of basal layer epithelial cells and DDR activation. The infection of basal epithelial cells by HPV leads to a constitutive ATM-dependent DDR. This may be due to the role of HPV E1 in promoting replication of integrated HPV genomes or perhaps promoting DNA damage at other sites through the host genome (left). Normally, in this layer, E2 protein suppresses the expression of E6 and E7. If E2 is abrogated due to integration, then E7 up-regulation could lead to increased S-phase entry promoting the DDR or through direct engagement and activation of ATM (bottom, right). b) During vegetative DNA replication upon differentiation of the basal keratinocyte layer the ATM pathway is activated and DDR factors co-localize with viral genomes (right). ATM and Chk2 activity are important for viral DNA replication in this phase of the HPV life cycle. The uppermost layer of keratinocytes in the figure indicates virion release (stars).
